Serine and arginine rich splicing factors
Organism: Homo sapiens
Source: HGNC, mainclass

Members (12):
SRSF1, SRSF10, SRSF11, SRSF12, SRSF2, SRSF3, SRSF4, SRSF5, SRSF6, SRSF7, SRSF8, SRSF9